H2O (part 11 of 15)
KEGG compound C00001

## Reactions
- L-Aspartate 4-semialdehyde + Pyruvate <=> (2S,4S)-4-Hydroxy-2,3,4,5-tetrahydrodipicolinate + H2O (R10147, EC 4.3.3.7)
- Thiosulfate + 5 H2O + 8 Ferricytochrome c <=> 2 Sulfate + 8 Ferrocytochrome c + 10 H+ (R10151)
- 1-Deoxy-11-oxopentalenate + NADPH + H+ + Oxygen <=> Pentalenolactone D + NADP+ + H2O (R10154, EC 1.14.13.170)
- 1-Deoxy-11-oxopentalenate + NADPH + H+ + Oxygen <=> Neopentalenolactone D + NADP+ + H2O (R10155, EC 1.14.13.171)
- 1-Deoxypentalenate + Reduced ferredoxin + Oxygen <=> Pentalenate + Oxidized ferredoxin + H2O (R10158, EC 1.14.15.11)
- Pentalenolactone F + Oxygen + 2 Reduced ferredoxin + 2 H+ <=> Pentalenolactone + 2 Oxidized ferredoxin + 2 H2O (R10162, EC 1.14.19.8)
- Hydroxylamine + H2O + 4 Ferricytochrome c <=> Nitrite + 4 Ferrocytochrome c + 5 H+ (R10164, EC 1.7.2.6)
- Indolepyruvate + NADPH + H+ + Oxygen <=> Indole-3-acetate + NADP+ + H2O + CO2 (R10181, EC 1.14.13.168)
- alpha-D-Ribose 1-methylphosphonate 5-triphosphate + H2O <=> alpha-D-Ribose 1-methylphosphonate 5-phosphate + Diphosphate (R10186, EC 3.6.1.63)
- UDP-N,N'-diacetylbacillosamine + H2O <=> UDP + 2,4-Diacetamido-2,4,6-trideoxy-D-mannopyranose (R10187, EC 3.2.1.184)
- (+)-Larreatricin + Oxygen + Reduced acceptor <=> (+)-3'-Hydroxylarreatricin + Acceptor + H2O (R10193, EC 1.14.99.47)
- Dimethyl sulfone + 2 Reduced FMN + 2 Oxygen <=> Methanesulfonic acid + Formaldehyde + 2 FMN + 2 H2O (R10203, EC 1.14.14.35)
- alpha-D-Ribose 1,2-cyclic phosphate 5-phosphate + H2O <=> D-Ribose 1,5-bisphosphate (R10205, EC 3.1.4.55)
- Methanesulfonic acid + Reduced FMN + Oxygen <=> FMN + Sulfite + H2O + Formaldehyde (R10206, EC 1.14.14.34, 1.14.14.5)
- (3R)-3-Hydroxyacyl-[acyl-carrier protein] <=> trans-2,3-Dehydroacyl-[acyl-carrier protein] + H2O (R10208, EC 4.2.1.59, 4.2.1.-)
- 2-Oxoglutaryl-CoA + H2O <=> 2-Oxoglutarate + CoA (R10210)
- S-(5-Hydroxy-2-furoyl)-CoA + H2O <=> 2-Oxoglutaryl-CoA (R10211, EC 3.1.1.-)
- Furfural + H2O + Oxygen <=> 2-Furoate + Hydrogen peroxide (R10212)
- 5-Hydroxymethyl-2-furaldehyde + H2O + Oxygen <=> 5-Hydroxymethyl-2-furoate + Hydrogen peroxide (R10216)
- tRNA adenine + H2O <=> tRNA hypoxanthine + Ammonia (R10223, EC 3.5.4.33)
- Norsolorinic acid anthrone + Oxygen <=> Norsolorinic acid + H2O (R10224, EC 1.13.12.20)
- Hydroxylamine + Oxygen <=> Nitrite + H2O + H+ (R10230, EC 1.7.3.6)
- tRNA(Ala) adenine + H2O <=> tRNA(Ala) hypoxanthine + Ammonia (R10231, EC 3.5.4.34)
- tRNA cytosine + H2O <=> tRNA uridine + Ammonia (R10232, EC 3.5.4.35)
- 2 p-Coumaroyl-CoA + Malonyl-CoA + H2O <=> 3 CoA + Bisdemethoxycurcumin + 2 CO2 (R10233, EC 2.3.1.211)
- p-Coumaroyl-CoA + Malonyl-CoA + H2O <=> 2 CoA + 4-Hydroxycinnamoylmethane + 2 CO2 (R10234, EC 2.3.1.212)
- dIDP + H2O <=> 2'-Deoxyinosine 5'-phosphate + Orthophosphate (R10235, EC 3.6.1.64)
- 5 Malonyl-CoA <=> 5 CoA + 5,7-Dihydroxy-2-methyl-4H-chromen-4-one + 5 CO2 + H2O (R10238, EC 2.3.1.216)
- 7 Malonyl-CoA + Hexanoyl-[acp] <=> 7 CoA + Norsolorinic acid anthrone + Acyl-carrier protein + 7 CO2 + 2 H2O (R10239, EC 2.3.1.221)
- Copal-8-ol diphosphate + H2O <=> Sclareol + Diphosphate (R10241, EC 4.2.3.141)
- Iminoglycine + H2O <=> Glyoxylate + Ammonia (R10245, EC 1.4.3.19)
- 1-Deoxy-D-xylulose 5-phosphate + Iminoglycine + Thiocarboxy-[sulfur-carrier protein] <=> 2-[(2R,5Z)-2-Carboxy-4-methylthiazol-5(2H)-ylidene]ethyl phosphate + Sulfur-carrier protein + 2 H2O (R10247, EC 2.8.1.10)
- Quercetin + [Reduced NADPH---hemoprotein reductase] + Oxygen <=> Myricetin + [Oxidized NADPH---hemoprotein reductase] + H2O (R10258, EC 1.14.14.81, 1.14.13.88)
- Luteolin + [Reduced NADPH---hemoprotein reductase] + Oxygen <=> Tricetin + [Oxidized NADPH---hemoprotein reductase] + H2O (R10260, EC 1.14.14.81, 1.14.13.88)
- UDP-N-acetyl-alpha-D-glucosamine <=> UDP-2-acetamido-4-dehydro-2,6-dideoxyglucose + H2O (R10266, EC 4.2.1.135)
- Sporulenol <=> Tetraprenyl-beta-curcumene + H2O (R10269, EC 4.2.1.137)
- 5-Phosphooxy-L-lysine + H2O <=> L-2-Aminoadipate 6-semialdehyde + Ammonia + Orthophosphate (R10270, EC 4.2.3.134)
- trans,trans-Farnesyl diphosphate + H2O <=> (+)-epi-alpha-Bisabolol + Diphosphate (R10274, EC 4.2.3.138)
- S-(Hydroxymethyl)mycothiol + NAD+ + H2O <=> Formate + Mycothiol + NADH + H+ (R10301, EC 1.1.1.306)
- 2,4-Diacetamido-2,4,6-trideoxy-D-mannopyranose + Phosphoenolpyruvate + H2O <=> N,N'-Diacetyllegionaminate + Orthophosphate (R10304, EC 2.5.1.101)
- 11-Oxo-beta-amyrin + Oxygen + [Reduced NADPH---hemoprotein reductase] <=> 30-Hydroxy-11-oxo-beta-amyrin + [Oxidized NADPH---hemoprotein reductase] + H2O (R10313, EC 1.14.14.115, 1.14.13.173)
- 30-Hydroxy-11-oxo-beta-amyrin + Oxygen + [Reduced NADPH---hemoprotein reductase] <=> Glycyrrhetaldehyde + [Oxidized NADPH---hemoprotein reductase] + 2 H2O (R10314, EC 1.14.14.115, 1.14.13.173)
- Glycyrrhetaldehyde + Oxygen + [Reduced NADPH---hemoprotein reductase] <=> Glycyrrhetinate + [Oxidized NADPH---hemoprotein reductase] + H2O (R10315, EC 1.14.14.115, 1.14.13.173)
- 11-Oxo-beta-amyrin + 3 Oxygen + 3 [Reduced NADPH---hemoprotein reductase] <=> Glycyrrhetinate + 3 [Oxidized NADPH---hemoprotein reductase] + 4 H2O (R10316, EC 1.14.14.115, 1.14.13.173)
- (1'S)-Averantin + [Reduced NADPH---hemoprotein reductase] + Oxygen <=> (1'S,5'S)-5'-Hydroxyaverantin + [Oxidized NADPH---hemoprotein reductase] + H2O (R10317, EC 1.14.14.116, 1.14.13.174)
- (1'S)-Averantin + [Reduced NADPH---hemoprotein reductase] + Oxygen <=> (1'S,5'R)-5'-Hydroxyaverantin + [Oxidized NADPH---hemoprotein reductase] + H2O (R10318, EC 1.14.14.116, 1.14.13.174)
- O-Methylsterigmatocystin + 2 [Reduced NADPH---hemoprotein reductase] + 2 Oxygen <=> Aflatoxin B1 + 2 [Oxidized NADPH---hemoprotein reductase] + H2O + Methanol + CO2 (R10319, EC 1.14.14.117, 1.14.13.175)
- Dihydro-O-methylsterigmatocystin + 2 [Reduced NADPH---hemoprotein reductase] + 2 Oxygen <=> Aflatoxin B2 + 2 [Oxidized NADPH---hemoprotein reductase] + H2O + Methanol + CO2 (R10320, EC 1.14.14.117, 1.14.13.175)
- Tryprostatin B + [Reduced NADPH---hemoprotein reductase] + Oxygen <=> 6-Hydroxytryprostatin B + [Oxidized NADPH---hemoprotein reductase] + H2O (R10321, EC 1.14.14.118, 1.14.13.176)
- Cyclo(L-leucyl-L-leucyl) + 6 Reduced ferredoxin + 3 Oxygen <=> Pulcherriminic acid + 6 Oxidized ferredoxin + 4 H2O (R10322, EC 1.14.15.13)
- Cyclo(L-tyrosyl-L-tyrosyl) + 2 Reduced ferredoxin + 2 H+ + Oxygen <=> Mycocyclosin + 2 Oxidized ferredoxin + 2 H2O (R10323, EC 1.14.19.70, 1.14.21.9)
- D-Glyceraldehyde + H2O + Acceptor <=> D-Glycerate + Reduced acceptor (R10324, EC 1.2.99.8)
- 7,8-Dihydroneopterin 2',3'-cyclic phosphate + H2O <=> Dihydroneopterin phosphate (R10344, EC 3.1.4.56)
- 7,8-Dihydroneopterin 2',3'-cyclic phosphate + H2O <=> 7,8-Dihydroneopterin 2'-phosphate (R10345, EC 3.1.4.56)
- beta-L-Arabinofuranosyl-(1->2)-beta-L-arabinofuranose + H2O <=> 2 beta-L-Arabinofuranose (R10346, EC 3.2.1.185)
- N1-(3-Aminopropyl)agmatine + H2O <=> Spermidine + Urea (R10347, EC 3.5.3.24)
- GTP + H2O <=> 7,8-Dihydroneopterin 2',3'-cyclic phosphate + Formate + Diphosphate (R10348, EC 3.5.4.39)
- 3-Geranylgeranylindole + Oxygen + NADPH + H+ <=> 10,11-Epoxy-3-geranylgeranylindole + NADP+ + H2O (R10350, EC 1.14.13.-)
- Emindole SB + Oxygen + NADPH + H+ <=> 14,15-Epoxyemindole SB + NADP+ + H2O (R10351, EC 1.14.13.-)
- Paspaline B + NADPH + H+ + Oxygen <=> 12-Demethyl-11,12-dehydropaspaline + NADP+ + H2O + Formate (R10356, EC 1.14.13.-)
- 12-Demethyl-11,12-dehydropaspaline + Oxygen + NADPH + H+ <=> beta-PC-M6 + NADP+ + H2O (R10357, EC 1.14.13.-)
- beta-PC-M6 + Oxygen + NADPH + H+ <=> 13-Desoxypaxilline + NADP+ + 2 H2O (R10358, EC 1.14.13.-)
- 13-Desoxypaxilline + NADPH + H+ + Oxygen <=> Paxilline + NADP+ + H2O (R10359, EC 1.14.13.-)
- 13-Desoxypaxilline + NADPH + Oxygen + H+ <=> Paspalicine + NADP+ + 2 H2O (R10361)
- Paspalicine + Oxygen + NADPH + H+ <=> Paspalinine + NADP+ + H2O (R10362, EC 1.14.13.-)
- 13-Desoxyterpendole I + NADPH + H+ + Oxygen <=> Terpendole I + NADP+ + H2O (R10366, EC 1.14.13.-)
- 20,21-Diprenylterpendole I + 3 Oxygen + 3 NADPH + 3 H+ <=> Lolitriol + 3 NADP+ + 4 H2O (R10367, EC 1.14.13.-)
- Lolitrem E + NADPH + Oxygen + H+ <=> Lolitrem B + NADP+ + 2 H2O (R10368, EC 1.14.21.-)
- Paspaline + 2 NADPH + 2 H+ + 2 Oxygen <=> Paspaline B + 2 NADP+ + 3 H2O (R10371, EC 1.14.13.-)
- Paspaline + Oxygen + NADPH + H+ <=> Terpendole E + NADP+ + H2O (R10373, EC 1.14.13.-)
- Terpendole E + 4 NADPH + 4 Oxygen + 4 H+ <=> 13-Desoxyterpendole I + Formate + 4 NADP+ + 5 H2O (R10376, EC 1.14.13.-)
- 12-Demethyl-11,12-dehydropaspaline + 3 Oxygen + 3 NADPH + 3 H+ <=> Terpendole I + 3 NADP+ + 3 H2O (R10379, EC 1.14.13.-)
- Terpendole J + NADPH + Oxygen + H+ <=> Terpendole C + NADP+ + 2 H2O (R10381, EC 1.14.21.-)
- Nitroalkane + H2O + Oxygen <=> Aldehyde + Nitrite + Hydrogen peroxide (R10388, EC 1.7.3.1)
- Nitroalkane + H2O + Oxygen <=> Ketone + Nitrite + Hydrogen peroxide (R10389, EC 1.7.3.1)
- (R)-(Homo)2-citrate <=> cis-(Homo)2-aconitate + H2O (R10392, EC 4.2.1.114)
- cis-(Homo)2-aconitate + H2O <=> (-)-threo-Iso(homo)2-citrate (R10393, EC 4.2.1.114)
- (R)-(Homo)3-citrate <=> cis-(Homo)3-aconitate + H2O (R10395, EC 4.2.1.114)
- cis-(Homo)3-aconitate + H2O <=> (-)-threo-Iso(homo)3-citrate (R10396, EC 4.2.1.114)
- Versiconol acetate + H2O <=> Versiconol + Acetate (R10398, EC 3.1.1.94)
- Versiconal hemiacetal acetate + H2O <=> Versiconal + Acetate (R10401, EC 3.1.1.94)
- Versiconal <=> Versicolorin B + H2O (R10402, EC 4.2.1.143)
- Fumitremorgin C + 2 [Reduced NADPH---hemoprotein reductase] + 2 Oxygen <=> 12alpha,13alpha-Dihydroxyfumitremorgin C + 2 [Oxidized NADPH---hemoprotein reductase] + 2 H2O (R10414, EC 1.14.14.119, 1.14.13.177)
- (3S,5S)-Carbapenam-3-carboxylic acid + 2-Oxoglutarate + Oxygen <=> (5R)-Carbapen-2-em-3-carboxylate + Succinate + CO2 + H2O (R10415, EC 1.14.20.3, 1.14.20.-)
- Tryprostatin A + [Reduced NADPH---hemoprotein reductase] + Oxygen <=> Fumitremorgin C + [Oxidized NADPH---hemoprotein reductase] + 2 H2O (R10416, EC 1.14.19.71, 1.14.21.10)
- S-Adenosyl-L-methionine + 7-(Hydroxymethyl)bacteriochlorophyllide c + H2O <=> 7-(Dihydroxymethyl)bacteriochlorophyllide c + 5'-Deoxyadenosine + L-Methionine (R10437, EC 1.17.98.2)
- NDP + H2O <=> Nucleoside 5'-phosphate + Orthophosphate (R10442, EC 3.6.1.5)
- Nucleoside triphosphate + 2 H2O <=> Nucleoside 5'-phosphate + 2 Orthophosphate (R10443, EC 3.6.1.5)
- 2 Caldariellaquinol + Oxygen + n H+ <=> 2 Caldariellaquinone + 2 H2O + n H+ (R10444, EC 7.1.1.4)
- Fumitremorgin B + 2-Oxoglutarate + 2 Oxygen + Reduced acceptor <=> Verruculogen + Succinate + CO2 + H2O + Acceptor (R10445, EC 1.14.11.38)
- L-Threonine + ATP + HCO3- + H+ <=> L-Threonylcarbamoyladenylate + Diphosphate + H2O (R10463, EC 2.7.7.87)
- N(omega)-Hydroxyarginine + H2O <=> L-Ornithine + Hydroxyurea (R10466, EC 3.5.3.25)
- 2-Heptyl-4(1H)-quinolone + NADH + H+ + Oxygen <=> 2-Heptyl-3-hydroxy-quinolone + NAD+ + H2O (R10467, EC 1.14.13.182)
- Heme + 5 Reduced acceptor + 4 Oxygen <=> 5-Oxo-delta-bilirubin + Fe2+ + Formaldehyde + 5 Acceptor + 4 H2O (R10468, EC 1.14.99.48)
- 2-Amino-4,5-dihydroxy-6-oxo-7-(phosphooxy)heptanoate <=> 3-Amino-4-hydroxybenzoate + Orthophosphate + 2 H2O (R10469, EC 4.1.99.20)
- O-Ureido-D-serine + ATP + H2O <=> Cycloserine + CO2 + Ammonia + ADP + Orthophosphate (R10470, EC 6.3.3.5)
- 5'-Oxoaverantin <=> (1'S,5'S)-Averufin + H2O (R10475, EC 4.2.1.142)
- (1'S,5'S)-Averufin + NADPH + H+ + Oxygen <=> 1'-Hydroxyversicolorone + NADP+ + H2O (R10476)
- 1'-Hydroxyversicolorone + NADPH + H+ + Oxygen <=> Versiconal hemiacetal acetate + NADP+ + H2O (R10477)
- Versicolorone + NADPH + H+ + Oxygen <=> Versiconol acetate + NADP+ + H2O (R10478)
- Versicolorin B + Oxygen + NADPH + H+ <=> Versicolorin A + NADP+ + 2 H2O (R10479)
- Malonyl-CoA + (S)-1-Pyrroline-5-carboxylate + H2O <=> CoA + (2S,5S)-trans-Carboxymethylproline + CO2 (R10485, EC 2.3.1.226)
- Maltose 6'-phosphate + H2O <=> Maltose + Orthophosphate (R10486, EC 3.1.3.90)
- trans,trans-Farnesyl diphosphate + H2O <=> Kunzeaol + Diphosphate (R10493, EC 4.2.3.143)
- ATP + Agmatine + [tRNA(Ile2)]-cytidine34 + H2O <=> [tRNA(Ile2)]-2-agmatinylcytidine34 + AMP + 2 Orthophosphate (R10496, EC 6.3.4.22)
- Phenylpyruvate + Acetyl-CoA + H2O <=> 2-Benzylmalic acid + CoA (R10500, EC 2.3.3.-)
- Heme + 5 Reduced acceptor + 4 Oxygen <=> 15-Oxo-beta-bilirubin + Fe2+ + Formaldehyde + 5 Acceptor + 4 H2O (R10510, EC 1.14.99.48)
- Testosterone + 3 Oxygen + 3 [Reduced NADPH---hemoprotein reductase] <=> Estradiol-17beta + Formate + 4 H2O + 3 [Oxidized NADPH---hemoprotein reductase] (R10511, EC 1.14.14.14)
- Androstenedione + 3 Oxygen + 3 [Reduced NADPH---hemoprotein reductase] <=> Estrone + Formate + 4 H2O + 3 [Oxidized NADPH---hemoprotein reductase] (R10515, EC 1.14.14.14)
- 2 NADH + 2 H+ + Oxygen <=> 2 NAD+ + 2 H2O (R10517, EC 1.6.3.2, 1.6.3.4)
- 2 NADPH + 2 H+ + Oxygen <=> 2 NADP+ + 2 H2O (R10518, EC 1.6.3.2)
- Protodioscin + H2O <=> 26-Deglucoprotodioscin + D-Glucose (R10530, EC 3.2.1.186)
- ATP + H2O + Tungstate <=> ADP + Orthophosphate + Tungstate (R10531, EC 7.3.2.6)
- L-Galactonate <=> 2-Dehydro-3-deoxy-L-galactonate + H2O (R10532, EC 4.2.1.146)
- Geranylgeranyl diphosphate + H2O <=> (E,E)-Geranyllinalool + Diphosphate (R10533, EC 4.2.3.144)
- Carbon disulfide + H2O <=> Carbonyl sulfide + Hydrogen sulfide (R10534, EC 3.13.1.5)
- Carbonyl sulfide + H2O <=> CO2 + Hydrogen sulfide (R10535, EC 3.13.1.5, 3.13.1.7)
- Carbon disulfide + 2 H2O <=> CO2 + 2 Hydrogen sulfide (R10538, EC 3.13.1.5)
- Dammarenediol-II + [Reduced NADPH---hemoprotein reductase] + Oxygen <=> Protopanaxadiol + [Oxidized NADPH---hemoprotein reductase] + H2O (R10540, EC 1.14.14.120, 1.14.13.183)
- Carbamoyl phosphate + ATP + H2O <=> Diphosphate + O-Carbamoyladenylate + Orthophosphate (R10541, EC 6.1.2.2)
- Aclacinomycin T + H2O <=> 15-Demethylaclacinomycin T + Methanol (R10545, EC 3.1.1.95)
- 7-Methylguanosine 5'-phosphate + H2O <=> N7-Methylguanosine + Orthophosphate (R10546, EC 3.1.3.91)
- Kanosamine 6-phosphate + H2O <=> Kanosamine + Orthophosphate (R10547, EC 3.1.3.92)
- Long-chain aldehyde + Reduced FMN + Oxygen <=> Long-chain fatty acid + hn + FMN + H2O (R10551, EC 1.14.14.3)
- N1-Methylguanine in tRNA(Phe) + Pyruvate + S-Adenosyl-L-methionine <=> 4-Demethylwyosine in tRNA(Phe) + L-Methionine + 5'-Deoxyadenosine + CO2 + H2O (R10552, EC 4.1.3.44)
- S-Substituted N-acetyl-L-cysteine + H2O <=> S-Substituted L-cysteine + Acetate (R10553, EC 3.5.1.114, 3.5.1.14)
- (E,E)-Geranyllinalool + [Reduced NADPH---hemoprotein reductase] + Oxygen <=> (E,E)-4,8,12-Trimethyltrideca-1,3,7,11-tetraene + But-3-en-2-one + [Oxidized NADPH---hemoprotein reductase] + 2 H2O (R10562, EC 1.14.14.58, 1.14.-.-)
- 4-O-(beta-L-Arabinofuranosyl-(1->2)-beta-L-arabinofuranosyl-(1->2)-beta-L-arabinofuranosyl)-(2S,4S)-4-hydroxyproline + H2O <=> 4-O-(beta-L-Arabinofuranosyl)-(2S,4S)-4-hydroxyproline + beta-L-Arabinofuranosyl-(1->2)-beta-L-arabinofuranose (R10579, EC 3.2.1.187)
- Avenacoside B + H2O <=> 26-Desgluco-avenacoside B + D-Glucose (R10580, EC 3.2.1.188)
- Dioscin + 3 H2O <=> D-Glucose + 2 L-Rhamnose + Diosgenin (R10581, EC 3.2.1.189)
- Dioscin + 2 H2O <=> 2 L-Rhamnose + Diosgenin 3-O-beta-D-glucopyranoside (R10582, EC 3.2.1.190)
- Chorismate + H2O <=> (4R,5R)-4,5-Dihydroxycyclohexa-1(6),2-diene-1-carboxylate + Pyruvate (R10583, EC 3.3.2.13)
- 3-Oxodecanoate + Anthraniloyl-CoA <=> CoA + 2-Heptyl-4(1H)-quinolone + CO2 + H2O (R10589, EC 2.3.1.230)
- Protopanaxadiol + [Reduced NADPH---hemoprotein reductase] + Oxygen <=> Protopanaxatriol + [Oxidized NADPH---hemoprotein reductase] + H2O (R10591, EC 1.14.14.121, 1.14.13.184)
- 2 Reduced coenzyme F420 + Oxygen <=> 2 Coenzyme F420 + 2 H2O (R10602, EC 1.5.3.22)
- D-Galactono-1,5-lactone + H2O <=> D-Galactonate (R10604)
- L-Malyl-CoA + H2O <=> (S)-Malate + CoA (R10612, EC 3.1.2.30)
- D-Glyceraldehyde + NADP+ + H2O <=> D-Glycerate + NADPH + H+ (R10615, EC 1.2.1.89)
- Mycothiol S-conjugate + H2O <=> S-Substituted N-acetyl-L-cysteine + 1-O-(2-Amino-2-deoxy-alpha-D-glucopyranosyl)-1D-myo-inositol (R10617, EC 3.5.1.115)
- N-Acyl-aromatic-L-amino acid + H2O <=> Aromatic amino acid + Carboxylate (R10621, EC 3.5.1.114)
- alpha-D-Galactose 1-phosphate + H2O <=> D-Galactose + Orthophosphate (R10622, EC 3.1.3.94)
- Narbomycin + 2 Reduced ferredoxin + 2 H+ + Oxygen <=> Neopikromycin + 2 Oxidized ferredoxin + H2O (R10626, EC 1.14.15.33, 1.14.13.185)
- Narbomycin + 4 Reduced ferredoxin + 4 H+ + 2 Oxygen <=> Novapikromycin + 4 Oxidized ferredoxin + 2 H2O (R10627, EC 1.14.15.33, 1.14.13.185)
- 10-Deoxymethymycin + 4 Reduced ferredoxin + 4 H+ + 2 Oxygen <=> Novamethymycin + 4 Oxidized ferredoxin + 2 H2O (R10628, EC 1.14.15.33, 1.14.13.185)
- Cyclic ADP-ribose + H2O <=> ADP-ribose (R10630, EC 3.2.2.6)
- NAD+ + Histone N6-acetyl-L-lysine + H2O <=> Nicotinamide + Histone-L-lysine + O-Acetyl-ADP-ribose + H+ (R10633, EC 2.3.1.286)
- NAD+ + Protein N6-acetyl-L-lysine + H2O <=> Nicotinamide + Protein lysine + O-Acetyl-ADP-ribose + H+ (R10634, EC 2.3.1.286)
- (Z)-Phenylacetaldehyde oxime + NADPH + Oxygen + H+ <=> Mandelonitrile + NADP+ + 2 H2O (R10637)
- 20-Oxo-5-O-beta-mycaminosyltylactone + 2 Reduced ferredoxin + 2 H+ + Oxygen <=> 5-O-beta-D-Mycaminosyltylonolide + 2 Oxidized ferredoxin + H2O (R10656, EC 1.14.15.34)
- dTDP-beta-L-evernosamine + NADPH + H+ + Oxygen <=> dTDP-N-hydroxy-beta-L-evernosamine + NADP+ + H2O (R10662, EC 1.14.13.187)
- dTDP-N-hydroxy-beta-L-evernosamine + NADPH + H+ + Oxygen <=> dTDP-2,3,6-trideoxy-3-C-methyl-4-O-methyl-3-nitroso-beta-L-arabino-hexopyranose + NADP+ + 2 H2O (R10663, EC 1.14.13.187)
- dTDP-beta-L-evernosamine + 2 NADPH + 2 H+ + 2 Oxygen <=> dTDP-2,3,6-trideoxy-3-C-methyl-4-O-methyl-3-nitroso-beta-L-arabino-hexopyranose + 2 NADP+ + 3 H2O (R10664, EC 1.14.13.187)
- Chorismate <=> 3-[(1-Carboxyvinyl)oxy]benzoate + H2O (R10666, EC 4.2.1.151)
- S-Adenosyl-L-methionine + 3-[(1-Carboxyvinyl)oxy]benzoate + H2O <=> 6-Amino-6-deoxyfutalosine + L-Methionine + HCO3- (R10667, EC 2.5.1.120)
- 6-Amino-6-deoxyfutalosine + H2O <=> Dehypoxanthine futalosine + Adenine (R10668, EC 3.2.2.30)
- 6-Deoxocastasterone + 2 Oxygen + 2 [Reduced NADPH---hemoprotein reductase] <=> Castasterone + 3 H2O + 2 [Oxidized NADPH---hemoprotein reductase] (R10669, EC 1.14.14.179, 1.14.-.-)
- (E)-Phenylacetaldoxime + L-Cysteine + NADPH + Oxygen + H+ <=> S-(Phenylacetothiohydroximoyl)-L-cysteine + NADP+ + 2 H2O (R10670, EC 1.14.14.45, 1.14.-.-)
- L-Tyrosine + 2 Oxygen + 2 [Reduced NADPH---hemoprotein reductase] <=> (E)-4-Hydroxyphenylacetaldehyde oxime + 2 [Oxidized NADPH---hemoprotein reductase] + 3 H2O + CO2 (R10671, EC 1.14.14.36)
- (E)-4-Hydroxyphenylacetaldehyde oxime + L-Cysteine + NADPH + Oxygen + H+ <=> S-(Hydroxyphenylacetothiohydroximoyl)-L-cysteine + NADP+ + 2 H2O (R10672, EC 1.14.14.45)
- L-Carnitinyl-CoA <=> (E)-4-(Trimethylammonio)but-2-enoyl-CoA + H2O (R10675, EC 4.2.1.149)
- 6-Deoxocastasterone + 3 Oxygen + 3 [Reduced NADPH---hemoprotein reductase] <=> Brassinolide + 4 H2O + 3 [Oxidized NADPH---hemoprotein reductase] (R10682, EC 1.14.-.-)
- 6-Deoxotyphasterol + 3 Oxygen + 3 [Reduced NADPH---hemoprotein reductase] <=> 7-Oxatyphasterol + 4 H2O + 3 [Oxidized NADPH---hemoprotein reductase] (R10683, EC 1.14.-.-)
- 6-Deoxoteasterone + 3 Oxygen + 3 [Reduced NADPH---hemoprotein reductase] <=> 7-Oxateasterone + 4 H2O + 3 [Oxidized NADPH---hemoprotein reductase] (R10684, EC 1.14.-.-)
- NAD+ + Glycine + [Protein]-L-cysteine <=> ADP-5-ethyl-4-methylthiazole-2-carboxylate + Nicotinamide + [Protein]-dehydroalanine + 3 H2O (R10685, EC 2.4.2.60)
- N-Acetylaspartylglutamate + H2O <=> N-Acetyl-L-aspartate + L-Glutamate (R10687, EC 3.4.17.21)
- N-Acetylaspartylglutamylglutamate + H2O <=> N-Acetylaspartylglutamate + L-Glutamate (R10688, EC 3.4.17.21)
- L-Fucono-1,5-lactone + H2O <=> L-Fuconate (R10689, EC 3.1.1.120, 3.1.1.-)
- 2,4-Diketo-3-deoxy-L-fuconate + H2O <=> (S)-Lactate + Pyruvate (R10691, EC 3.7.1.26)
- 20,21-Diprenylterpendole J + 3 Oxygen + 3 NADPH + 3 H+ <=> Lolitrem E + 3 NADP+ + 4 H2O (R10692, EC 1.14.13.-)
- 20,21-Diprenylterpendole C + 3 Oxygen + 3 NADPH + 3 H+ <=> Lolitrem B + 3 NADP+ + 4 H2O (R10694, EC 1.14.13.-)
- 6-Amino-6-deoxyfutalosine + H2O <=> Futalosine + Ammonia (R10695, EC 3.5.4.40)
- 6-Oxocyclohex-1-ene-1-carbonyl-CoA + H2O <=> 2-Hydroxy-6-oxocyclohexane-1-carbonyl-CoA (R10696, EC 3.7.1.21)
- 5-O-Caffeoylshikimic acid + H2O <=> Caffeate + Shikimate (R10701, EC 3.1.1.-)
- Propane + NADH + H+ + Oxygen <=> Propan-2-ol + NAD+ + H2O (R10702, EC 1.14.13.227)
- Acetone + NADPH + H+ + Oxygen <=> Methyl acetate + NADP+ + H2O (R10704, EC 1.14.13.226)
- Methyl acetate + H2O <=> Acetate + Methanol (R10705, EC 3.1.1.114)
- ADP-5-ethyl-4-methylthiazole-2-carboxylate + H2O <=> 2-(2-Carboxy-4-methylthiazol-5-yl)ethyl phosphate + AMP (R10711)
- 2 3-Amino-4-hydroxybenzoate + Acetylcysteine + 2 Oxygen <=> Grixazone B + 4 H2O + CO2 (R10720, EC 1.10.3.15)
- 3-Methyl-L-tyrosine + Hydrogen peroxide <=> 3-Hydroxy-5-methyl-L-tyrosine + H2O (R10721, EC 1.11.2.5)
- 5-Methyl-1-naphthoate + NADPH + H+ + Oxygen <=> 3-Hydroxy-5-methyl-1-naphthoate + NADP+ + H2O (R10725, EC 1.14.13.189)
- Phylloquinone + [Reduced NADPH---hemoprotein reductase] + Oxygen <=> omega-Hydroxyphylloquinone + [Oxidized NADPH---hemoprotein reductase] + H2O (R10728, EC 1.14.14.78, 1.14.13.194)
- (S)-3-Chloro-beta-tyrosyl-[pcp] + FADH2 + Oxygen <=> (S)-3-Chloro-4,5-dihydroxy-beta-phenylalanyl-[pcp] + FAD + H2O (R10731, EC 1.14.14.15)
- 2,3-Dihydrothienamycin + 2-Oxoglutarate + Oxygen <=> Thienamycin + Succinate + CO2 + H2O (R10740, EC 1.14.20.-)
- Epithienamycin F + 2-Oxoglutarate + Oxygen <=> Epithienamycin E + Succinate + CO2 + H2O (R10741, EC 1.14.20.-)
- CoA + H2O <=> Pantetheine 4'-phosphate + Adenosine 3',5'-bisphosphate (R10747, EC 3.6.1.77, 3.6.1.-)
- Pantetheine 4'-phosphate + H2O <=> Pantetheine + Orthophosphate (R10748, EC 3.1.3.110, 3.1.3.-)
- OA-6129 C + H2O <=> Deacetylepithienamycin F + Pantothenate (R10752, EC 3.5.1.-)
- Hydroperoxyicosatetraenoate <=> Oxoicosatetraenoate + H2O (R10761, EC 4.2.1.152)
- all-trans-Pentaprenyl diphosphate + H2O <=> Ophiobolin F + Diphosphate (R10762, EC 4.2.3.145)
- Geranylgeranyl diphosphate + H2O <=> Cyclooctat-9-en-7-ol + Diphosphate (R10763, EC 4.2.3.146)
- Tobramycin + Carbamoyl phosphate + ATP + H2O <=> Nebramycin 5' + AMP + Diphosphate + Orthophosphate (R10767, EC 6.1.2.2)
- Kanamycin A + Carbamoyl phosphate + ATP + H2O <=> 6''-O-Carbamoylkanamycin A + AMP + Diphosphate + Orthophosphate (R10768, EC 6.1.2.2)
- 2-Amino-2-deoxy-D-gluconate <=> (2Z,4S,5R)-2-Amino-4,5,6-trihydroxyhex-2-enoate + H2O (R10773, EC 4.3.1.9)
- (4S,5R)-4,5,6-Trihydroxy-2-iminohexanoate + H2O <=> 2-Dehydro-3-deoxy-D-gluconate + Ammonia (R10775, EC 4.3.1.9)
- Deoxynucleoside 5'-phosphate + H2O <=> Deoxynucleoside + Orthophosphate (R10776, EC 3.1.3.89)
- 5-Methylbarbiturate + H2O <=> 3-Oxo-3-ureidoisobutyrate (R10777, EC 3.5.2.1)
- 3-Oxo-3-ureidoisobutyrate + H2O <=> Methylmalonate + Urea (R10778, EC 3.5.1.95)
- 4-Hydroxybutyryl-CoA <=> Crotonoyl-CoA + H2O (R10782, EC 4.2.1.120)
- Levan + H2O <=> Levan + Levanbiose (R10784, EC 3.2.1.64)
- L-Ornithine + NADPH + H+ + Oxygen <=> N5-Hydroxy-L-ornithine + NADP+ + H2O (R10789, EC 1.14.13.195, 1.14.13.196)
- L-Ornithine + NADH + H+ + Oxygen <=> N5-Hydroxy-L-ornithine + NAD+ + H2O (R10790, EC 1.14.13.196)
- Dihydromonacolin L acid + Oxygen + [Reduced NADPH---hemoprotein reductase] <=> 3alpha-Hydroxy-3,5-dihydromonacolin L acid + [Oxidized NADPH---hemoprotein reductase] + H2O (R10791, EC 1.14.14.124, 1.14.13.197)
- 3alpha-Hydroxy-3,5-dihydromonacolin L acid <=> Monacolin L acid + H2O (R10792, EC 1.14.14.124)
- Dihydromonacolin L acid + Oxygen + [Reduced NADPH---hemoprotein reductase] <=> Monacolin L acid + [Oxidized NADPH---hemoprotein reductase] + 2 H2O (R10793, EC 1.14.14.124, 1.14.13.197)
- Monacolin L acid + Oxygen + [Reduced NADPH---hemoprotein reductase] <=> Monacolin J acid + [Oxidized NADPH---hemoprotein reductase] + H2O (R10794, EC 1.14.14.125, 1.14.13.198)
- (4Z,7Z,10Z,13Z,16Z,19Z)-Docosahexaenoic acid + [Reduced NADPH---hemoprotein reductase] + Oxygen <=> 22-Hydroxydocosahexaenoate + [Oxidized NADPH---hemoprotein reductase] + H2O (R10795, EC 1.14.14.79, 1.14.13.199)
- 2-Hydroxy-5-methyl-1-naphthoate + 2 Reduced ferredoxin + 2 H+ + Oxygen <=> 2,7-Dihydroxy-5-methyl-1-naphthoate + 2 Oxidized ferredoxin + H2O (R10796, EC 1.14.15.31)
- Hydrogen sulfide + 3 Coenzyme F420 + 3 H2O <=> Sulfite + 3 Reduced coenzyme F420 (R10803, EC 1.8.98.3)
- Mannobiose + H2O <=> 2 D-Mannose (R10809, EC 3.2.1.163)
- 5'-Triphospho-[mRNA] + H2O <=> (5')ppPur-mRNA + Orthophosphate (R10814, EC 3.6.1.-)
- m7G(5')pppR-mRNA + H2O <=> N7-Methylguanosine 5'-diphosphate + 5'-Phospho-[mRNA] (R10815, EC 3.6.1.62)
- 5'-Triphospho-[mRNA] + H2O <=> 5'-Phospho-[mRNA] + Diphosphate (R10816, EC 3.6.1.-)
- Very-long-chain (3R)-3-hydroxyacyl-CoA <=> Very-long-chain trans-2,3-dehydroacyl-CoA + H2O (R10827, EC 4.2.1.134)
- G00526 + H2O <=> G00711 + D-Glucuronate (R10830, EC 3.2.1.31)
- G00711 + H2O <=> G10008 + N-Acetyl-D-glucosamine (R10831, EC 3.2.1.52)
- Furan-2,5-dicarbaldehyde + H2O <=> 5-(Dihydroxymethyl)furan-2-carbaldehyde (R10854, EC 1.1.3.47)
- 5-Formyl-2-furoate + H2O <=> 5-(Dihydroxymethyl)furan-2-carboxylate (R10856, EC 1.1.3.47)
- 5-Hydroxymethyl-2-furaldehyde + 3 Oxygen + 2 H2O <=> 2,5-Furandicarboxylate + 3 Hydrogen peroxide (R10858, EC 1.1.3.47)
- 1-Hydroxy-2-methyl-2-butenyl 4-diphosphate + H2O + Oxidized flavodoxin <=> 2-C-Methyl-D-erythritol 2,4-cyclodiphosphate + Reduced flavodoxin (R10859, EC 1.17.7.3)
- D-Glyceraldehyde 3-phosphate + NAD+ + H2O <=> 3-Phospho-D-glycerate + NADH + H+ (R10860, EC 1.2.1.90)
- 3,6-Anhydro-alpha-L-galactopyranose + NAD+ + H2O <=> 3,6-Anhydro-L-galactonate + NADH + H+ (R10861, EC 1.2.1.92)
- 3,6-Anhydro-alpha-L-galactopyranose + NADP+ + H2O <=> 3,6-Anhydro-L-galactonate + NADPH + H+ (R10862, EC 1.2.1.92)
- 4-Deoxy-beta-D-gluc-4-enuronosyl-(1,3)-N-acetyl-D-galactosamine 6-sulfate + H2O <=> 5-Dehydro-4-deoxy-D-glucuronate + N-Acetyl-D-galactosamine 6-sulfate (R10867, EC 3.2.1.180)
- Mycinamicin VIII + NADPH + Oxygen + H+ <=> Mycinamicin VII + NADP+ + H2O (R10875, EC 1.14.13.-)
- Mycinamicin IV + NADPH + Oxygen + H+ <=> Mycinamicin V + NADP+ + H2O (R10877, EC 1.14.13.-)
- Mycinamicin V + NADPH + Oxygen + H+ <=> Mycinamicin II + NADP+ + H2O (R10878, EC 1.14.13.-)
- Mycinamicin IV + NADPH + Oxygen + H+ <=> Mycinamicin I + NADP+ + H2O (R10879, EC 1.14.13.-)
- 5 ATP + 3 L-4-Hydroxyphenylglycine + L-Arginine + L-Serine + H2O <=> 5 AMP + 5 Diphosphate + Nocardicin G + L-4-Hydroxyphenylglycyl-L-arginine (R10880)
- Nocardicin C + 4 Reduced ferredoxin + 4 H+ + 2 Oxygen <=> Nocardicin A + 4 Oxidized ferredoxin + 3 H2O (R10882, EC 1.14.15.43, 1.14.13.-)
- Tabtoxin + H2O <=> Tabtoxinine-beta-lactam + L-Threonine (R10891, EC 3.4.-.-)
- Geranylgeranyl diphosphate + H2O <=> (R)-Nephthenol + Diphosphate (R10897, EC 4.2.3.149)
- Geranylgeranyl diphosphate + H2O <=> (1S,4E,8E,12E)-2,2,5,9,13-Pentamethylcyclopentadeca-4,8,12-trien-1-ol + Diphosphate (R10899, EC 4.2.3.151)
- Hyaluronic acid + H2O <=> Hyaluronic acid + G00526 (R10905, EC 3.2.1.35)
- Aldehyde + Quinone + H2O <=> Carboxylate + Hydroquinone (R10911, EC 1.2.5.2)
- Aldehyde + Quinone + H2O <=> Fatty acid + Hydroquinone (R10912, EC 1.2.5.2)
- Nitroxyl + 2 Ferrocytochrome c + Oxygen + H+ <=> Nitrite + 2 Ferricytochrome c + H2O (R10914, EC 1.7.3.6)
- Reactive Blue 5 + 2 Hydrogen peroxide <=> Phthalate + 2,2'-Disulfonyl azobenzene + 3-[(4-Amino-6-chloro-1,3,5-triazin-2-yl)amino]benzenesulfonate + 2 H2O (R10915, EC 1.11.1.19)
- beta-Amyrin + Oxygen + [Reduced NADPH---hemoprotein reductase] <=> Erythrodiol + [Oxidized NADPH---hemoprotein reductase] + H2O (R10921, EC 1.14.14.126, 1.14.13.201)
- Erythrodiol + Oxygen + [Reduced NADPH---hemoprotein reductase] <=> Oleanolic aldehyde + [Oxidized NADPH---hemoprotein reductase] + 2 H2O (R10922, EC 1.14.14.126, 1.14.13.201)
- Oleanolic aldehyde + Oxygen + [Reduced NADPH---hemoprotein reductase] <=> Oleanolic acid + [Oxidized NADPH---hemoprotein reductase] + H2O (R10923, EC 1.14.14.126, 1.14.13.201)
- beta-Amyrin + 3 Oxygen + 3 [Reduced NADPH---hemoprotein reductase] <=> Oleanolic acid + 3 [Oxidized NADPH---hemoprotein reductase] + 4 H2O (R10924, EC 1.14.14.126, 1.14.13.201)
- Farnesoic acid + [Reduced NADPH---hemoprotein reductase] + Oxygen <=> Juvenile hormone III acid + [Oxidized NADPH---hemoprotein reductase] + H2O (R10925, EC 1.14.14.128, 1.14.13.203)
- Eicosanoyl-CoA + Ferrocytochrome b5 + Oxygen + 2 H+ <=> (Z)-Icos-5-enoyl-CoA + Ferricytochrome b5 + 2 H2O (R10926, EC 1.14.19.10)
- Arsenate ion + Thioredoxin <=> Arsenite + Thioredoxin disulfide + H2O (R10927, EC 1.20.4.4)
- 1-Phosphatidyl-1D-myo-inositol 3,5-bisphosphate + H2O <=> 1-Phosphatidyl-1D-myo-inositol 5-phosphate + Orthophosphate (R10928, EC 3.1.3.95)
- LysW-L-ornithine + H2O <=> L-Ornithine + alpha-Aminoadipate carrier protein LysW (R10933, EC 3.5.1.132)
- (5-Formylfuran-3-yl)methyl phosphate + Orthophosphate + 2 H2O <=> 2 D-Glyceraldehyde 3-phosphate (R10935, EC 4.2.3.153)
- 3-(Methylthio)acryloyl-CoA + 2 H2O <=> Acetaldehyde + Methanethiol + CoA + CO2 (R10936, EC 4.2.1.155)
- 3-(Methylthio)acryloyl-CoA + H2O <=> 3-Hydroxy-3-(methylthio)propanoyl-CoA (R10945, EC 4.2.1.155)
- 3-Oxopropionyl-CoA + H2O <=> 3-Oxopropanoate + CoA (R10947, EC 4.2.1.155)
- 1D-myo-Inositol 1,3,4-trisphosphate + H2O <=> D-myo-Inositol 1,3-bisphosphate + Orthophosphate (R10950, EC 3.1.3.66)
- 1-Phosphatidyl-1D-myo-inositol 4-phosphate + H2O <=> 1D-myo-Inositol 1,4-bisphosphate + 1,2-Diacyl-sn-glycerol (R10952, EC 3.1.4.11)
- Tetracenomycin B2 + 2 Oxygen + H2O + 2 NADPH + 2 H+ <=> 8-Demethyltetracenomycin C + 2 NADP+ + 2 H2O (R10954, EC 1.14.13.200)
- 10 Malonyl-CoA <=> Tetracenomycin F2 + 10 CoA + 10 CO2 + 2 H2O (R10960, EC 2.3.1.235)
- 5 Malonyl-CoA <=> 1,3,6,8-Naphthalenetetrol + 5 CoA + 5 CO2 + H2O (R10965, EC 2.3.1.233)
- alpha-D-Ribose 1,2-cyclic phosphate 5-phosphate + H2O <=> D-Ribose 2,5-bisphosphate (R10972, EC 3.1.4.57)
- D-Ribose 2,5-bisphosphate + H2O <=> D-Ribose 5-phosphate + Orthophosphate (R10973, EC 3.1.4.57)
- 3-Sulfinopropanoyl-CoA + H2O <=> Propanoyl-CoA + Sulfite (R10974, EC 3.13.1.4)
- [N-(6-Aminohexanoyl)]n(n) + H2O <=> [N-(6-Aminohexanoyl)]n(n-1) + 6-Aminohexanoate (R10975, EC 3.5.1.46)
- [N-(6-Aminohexanoyl)]n(n) + H2O <=> [N-(6-Aminohexanoyl)]n(n-x) + [N-(6-Aminohexanoyl)]n(x) (R10976, EC 3.5.1.117)
- 6-Aminohexanoate cyclic oligomer + H2O <=> [N-(6-Aminohexanoyl)]n (R10978, EC 3.5.1.117)
- 5-Valerolactone + H2O <=> 5-Hydroxypentanoate (R10980, EC 3.1.1.-)
- 5-Oxopentanoate + NADP+ + H2O <=> Glutarate + NADPH + H+ (R10982, EC 1.2.1.-)
- Juvenile hormone I + H2O <=> Juvenile hormone I acid + Methanol (R10983, EC 3.1.1.59)
- Oleoyl-CoA + [Reduced NADPH---hemoprotein reductase] + Oxygen <=> 18-Hydroxyoleoyl-CoA + [Oxidized NADPH---hemoprotein reductase] + H2O (R10999, EC 1.14.14.129, 1.14.13.204)
- Linoleoyl-CoA + [Reduced NADPH---hemoprotein reductase] + Oxygen <=> 18-Hydroxylinoleoyl-CoA + [Oxidized NADPH---hemoprotein reductase] + H2O (R11000, EC 1.14.14.129, 1.14.13.204)
- Phytoceramide + 2 Ferrocytochrome b5 + Oxygen + 2 H+ <=> (2'R)-2'-Hydroxyphytoceramide + 2 Ferricytochrome b5 + H2O (R11001, EC 1.14.18.6)
- 1-Acyl-2-oleoyl-sn-glycero-3-phosphocholine + 2 Ferrocytochrome b5 + Oxygen + 2 H+ <=> 1-Acyl-2-[(12R)-12-hydroxyoleoyl]-sn-glycero-3-phosphocholine + 2 Ferricytochrome b5 + H2O (R11002, EC 1.14.18.4)
- Dihydroceramide + 2 Ferrocytochrome b5 + Oxygen + 2 H+ <=> (2'R)-2'-Hydroxydihydroceramide + 2 Ferricytochrome b5 + H2O (R11003, EC 1.14.18.7)
- (11Z)-Hexadec-11-enoyl-CoA + Reduced acceptor + Oxygen <=> (10E,12Z)-Hexadeca-10,12-dienoyl-CoA + Acceptor + 2 H2O (R11004, EC 1.14.19.15)
- N-Acylsphingosine + 2 Ferrocytochrome b5 + Oxygen + 2 H+ <=> (4E,8E)-Sphinga-4,8-dienine ceramide + 2 Ferricytochrome b5 + 2 H2O (R11005, EC 1.14.19.18)
- (4E,8E)-Sphinga-4,8-dienine ceramide + 2 Ferrocytochrome b5 + Oxygen + 2 H+ <=> (4E,8E,10E)-Sphinga-4,8,10-trienine ceramide + 2 Ferricytochrome b5 + 2 H2O (R11006, EC 1.14.19.19)
- Cholesterol + Oxygen + NADH + H+ <=> 7-Dehydrocholesterol + NAD+ + 2 H2O (R11007, EC 1.14.19.21)
- Cholesterol + Oxygen + NADPH + H+ <=> 7-Dehydrocholesterol + NADP+ + 2 H2O (R11008, EC 1.14.19.21)
- Phytoceramide + 2 Ferrocytochrome b5 + Oxygen + 2 H+ <=> (4R,8E)-4-Hydroxysphing-8-enine ceramide + 2 Ferricytochrome b5 + 2 H2O (R11009, EC 1.14.19.29)
- Phytoceramide + 2 Ferrocytochrome b5 + Oxygen + 2 H+ <=> (4R,8Z)-4-Hydroxysphing-8-enine ceramide + 2 Ferricytochrome b5 + 2 H2O (R11010, EC 1.14.19.29)
